Organism: not stated
Source: iPTMnet
Note: the organism is that of the substrates

Substrates (phosphorylation sites) (1):
- Q9NB22: S189 (RLIMS-P); PMID 11112322

Enzyme: PKN2
